# FMN regulon

Organism: Ruminococcus lactaris ATCC 29176
Source: RegPrecise 3
Regulator type: RNA regulatory element
Size: 1 genes in 1 operons
Method: comparative genomics reconstruction; positions are relative to the first gene's start codon

Regulated operons:
- ribU. Element: GTAATCTTCGGGGTC... at -312 (score 92.5). Genes: ribU (RUMLAC_02357): Substrate-specific component RibU of riboflavin ECF transporter.

Biological process: Riboflavin biosynthesis
Effector: Flavin mononucleotide
Regulator family: RF00050
Regulog: FMN - Clostridia-3
